Pathway figure: Weighted gene co-expression network analysis unveils gene networks regulating folate biosynthesis in maize endosperm
Paper: Weighted gene co-expression network analysis unveils gene networks regulating folate biosynthesis in maize endosperm. Lili Song, et al. 3 Biotech. 2021 Oct;11(10):441. PMC8455765, F7
Automatic matches of the figure's words to Homo sapiens gene names (unchecked): FAR1

Caption: Transcriptional regulatory network associated with folate biosynthesis-related modules. a, b Co-expression network of genes regulating folate biosynthesis in maize endosperm in brown and purple module. Each metabolic pathway is indicated by colored font. The hub genes are indicated by light blue and the name is marked in the blue circle
